# LRRN2
Organism: Homo sapiens
Identifier: O75325
Protein name: Leucine-rich repeat neuronal protein 2

Regulation collected from pathway and interaction resources:
1. AR (Androgen receptor) regulates transcription of LRRN2 [HTRIdb; PMID 20610535]
2. E2F4 (Transcription factor E2F4) regulates transcription of LRRN2 [HTRIdb; PMID 17531812]

Intercellular roles and location: adhesion, cell adhesion, cell surface, ecm, extracellular, plasma membrane, plasma membrane transmembrane, receptor, transmembrane, transmembrane predicted